Irag2 (MGI:MGI:108424)
GO-CAM causal activity model. Organism: Mus musculus.

Other statements:
- Irag2 (located in endoplasmic reticulum membrane (part of B cell)) [PMID 8021504]
- Irag2 (located in endoplasmic reticulum) [PMID 8798562]